Pathway: glycolysis
Organism: Podospora anserina (Pleurage anserina)

Class: Carbohydrate degradation

Sub-pathway: pyruvate from D-glyceraldehyde 3-phosphate
Step 1 of 5: Glyceraldehyde-3-phosphate dehydrogenase, gene GPD, UniProt P32637, EC 1.2.1.12
  D-glyceraldehyde 3-phosphate + phosphate + NAD(+) = (2R)-3-phospho-glyceroyl phosphate + NADH + H(+) [RHEA:10300]
  Location: Cytoplasm
